sapienate biosynthesis (MetaCyc pathway)

2 reactions in ModelSEED biochemistry, ordered through shared intermediates.

1. Palmitoyl-ACP <=> 3 H+ + Delta6-hexadecenoyl-ACPs
  RXN-8388.c, rxn24882; EC 1.14.99.-
2. O2 + H+ + Palmitoyl-ACP + 2 Reduced-ferredoxins <=> 2 H2O + Delta6-hexadecenoyl-ACPs + 2 Oxidized-ferredoxins
  unnamed reaction, rxn40632; EC 1.14.19.26

Classes: Unsaturated Fatty Acid Biosynthesis; Fatty Acid Biosynthesis; Fatty Acid and Lipid Biosynthesis